# 1,2-Dehydroreticuline
KEGG compound C06167
Also called: 1,2-Dehydroreticulinium; 3,4-Dihydro-7-hydroxy-1-[(3-hydroxy-4-methoxyphenyl)methyl]-6-methoxy-2-(methyl-14C)-isoquinolinium

Properties:
Formula: C19H22NO4
Exact mass: 328.1549
Mol weight: 328.38

Reactions:
(S)-Reticuline + [Reduced NADPH---hemoprotein reductase] + Oxygen <=> 1,2-Dehydroreticuline + [Oxidized NADPH---hemoprotein reductase] + 2 H2O (R03833, EC 1.14.19.54)
(R)-Reticuline + NADP+ <=> 1,2-Dehydroreticuline + NADPH (R04695, EC 1.5.1.27)

Pathways:
Isoquinoline alkaloid biosynthesis (map00950)
Metabolic pathways (map01100)
Biosynthesis of secondary metabolites (map01110)

Modules:
Morphine biosynthesis, (S)-reticuline => morphine (M00944)

Cross-references:
CAS: 16202-17-8
PubChem: 8421
KNApSAcK: C00027111
NIKKAJI: J471.975A
